Possible Homo sapiens genes, matched automatically to the figure's text: CXCR6, TLR4, CXCL16, PTGER4, LTA, MT-CO2, FOXP3, MYD88

Caption: Potential Mechanisms for Microbiota-Mediated Immunomodulation in Tumor (see attached file). Gut microflora can exert an impact on tumor immunity both locally and systemically. Locally, Fusobacterium may act on CRC cells via TLR4/MYD88 signaling pathway. The activation of NF-kB promoted the transcription of pro-inflammatory cytokines such as TNF-α and IL-6, leading to the accumulation of immunosuppressive myeloid cells in TME. Systemically, bacterial flagellin accelerated distal malignant progression via TLR5 signaling, resulting in increased systemic IL-6 and subsequent more γδT cells to produce immunosuppressive galectin-1. Furthermore, the enterohepatic circulation enabled microbiota-derived PAMP and metabolites to play a role in HCC. On one hand, in the context of HCC, there is a significant increase in portal and systemic LPS, owing to dysbiosis and increased gut permeability. Elevated LPS activated NF-κB in HSC, inducing production of inflammatory chemokines. These cytokines could enhance migration of macrophages and MDSCs to the liver. Similarly, gut-derived LTA induced the expression of COX2 to promote local production of PGE2. Then PGE2 suppressed the antitumor response through the PTGER4 receptor on immune cells, manifested as decreased production of IFN-γ and TNF-α, reduced CD103+DC and increased CD4+FOXP3+Treg. On the other hand, depletion of gram-positive bacteria involved in primary-to-secondary bile acid conversion increased the expression of CXCL16. Upregulation of CXCL16 induced accumulation and activation of CXCR6+NKT cells, which suppressed liver tumor growth. In addition, intestinal microbiota could also control the immune tone of secondary lymphoid organs via bacterial translocation. The translocation of selected Gram-positive bacterial species into spleen is indispensable for CTX-driven accumulation of pTh17 cells, which increased systemic CD8+T cells and intratumoral CTL/Treg ratio. BA: bile acid; CRC: colorectal cancer; TLR: Toll-like receptor; TME: tumor microenvironment; PAMP: pathogen-associated molecule pattern; HCC: hepatocellular carcinoma; LPS: lipopolysaccharide; MDSC: myeloid-derived suppressor cells; LTA: lipoteichoic acid; HSC: hepatic stellate cell; HSEC: hepatic sinusoidal endothelial cell; SCFA: short-chain fatty acids
Paper: Gut microbiota-mediated immunomodulation in tumor. Xinyi Liu, et al. J Exp Clin Cancer Res. 2021;40:221. PMC8254267, F2
Pathway figure: Gut microbiota-mediated immunomodulation in tumor
